Organism: Homo sapiens
Source: DisGeNet, disease

Members (4):
1. ACHE, BCHE, PEPD, PON1

Category: Organophosphate poisoning